TRNA-queuosine biosynthesis in Campylobacter fetus subsp. fetus (strain 82-40)

Class: tRNA modification

Member: S-adenosylmethionine:tRNA ribosyltransferase-isomerase, gene queA (CFF8240_1121), UniProt A0RPZ6, EC 2.4.99.17
  7-aminomethyl-7-carbaguanosine(34) in tRNA + S-adenosyl-L-methionine = epoxyqueuosine(34) in tRNA + adenine + L-methionine + 2 H(+) [RHEA:32155]
  Location: Cytoplasm
  Function: Transfers and isomerizes the ribose moiety from AdoMet to the 7-aminomethyl group of 7-deazaguanine (preQ1-tRNA) to give epoxyqueuosine (oQ-tRNA).
  Evidence for the pathway: by sequence model
Member: Queuine tRNA-ribosyltransferase, gene tgt (CFF8240_0980), UniProt A0RPL5, EC 2.4.2.29
  7-aminomethyl-7-carbaguanine + guanosine(34) in tRNA = 7-aminomethyl-7-carbaguanosine(34) in tRNA + guanine [RHEA:24104]
  Cofactors: Zn(2+)
  Function: Catalyzes the base-exchange of a guanine (G) residue with the queuine precursor 7-aminomethyl-7-deazaguanine (PreQ1) at position 34 (anticodon wobble position) in tRNAs with GU(N) anticodons (tRNA-Asp, -Asn, -His and -Tyr). Catalysis occurs through a double-displacement mechanism. The nucleophile active site attacks the C1' of nucleotide 34 to detach the guanine base from the RNA, forming a covalent enzyme-RNA intermediate. The proton acceptor active site deprotonates the incoming PreQ1, allowing a nucleophilic attack on the C1' of the ribose to form the product. After dissociation, two additional enzymatic reactions on the tRNA convert PreQ1 to queuine (Q), resulting in the hypermodified nucleoside queuosine (7-(((4,5-cis-dihydroxy-2-cyclopenten-1-yl)amino)methyl)-7-deazaguanosine).
  Evidence for the pathway: by sequence model
